Reaction: 1,2-dihydrosantonin (MNXM1371431) + NAD(P) (MNXM137) = NAD(P)H (MNXM162231) + 3,5a,9-Trimethyl-3a,5,5a,9b-tetrahydronaphtho[1,2-b]furan-2,8(3H,4H)-dione (MNXM732672)
Not balanced or not checked.
Compounds:
- 1,2-dihydrosantonin (MNXM1371431; metacycM:12-DIHYDROSANTONIN), C15H20O3, charge 0, SMILES CC1=C(O)C=C[C@]2(C)CC[C@H]3[C@H](C)C(=O)O[C@@H]3C12
- NAD(P) (MNXM137; metacycM:NAD-P-OR-NOP), C21H25N7O14P2*, charge -1, SMILES [*]O[C@@H]1[C@H](O)[C@@H](COP(=O)([O-])OP(=O)([O-])OC[C@H]2O[C@@H]([N+]3=CC=CC(C(N)=O)=C3)[C@H](O)[C@@H]2O)O[C@H]1N1C=NC2=C(N)N=CN=C21
- NAD(P)H (MNXM162231; metacycM:NADH-P-OR-NOP), C21H26N7O14P2*, charge -2, SMILES [*]O[C@@H]1[C@H](O)[C@@H](COP(=O)([O-])OP(=O)([O-])OC[C@H]2O[C@@H](N3C=CCC(C(N)=O)=C3)[C@H](O)[C@@H]2O)O[C@H]1N1C=NC2=C1N=CN=C2N
- 3,5a,9-Trimethyl-3a,5,5a,9b-tetrahydronaphtho[1,2-b]furan-2,8(3H,4H)-dione (MNXM732672; chebi:181343), C15H18O3, charge 0, SMILES CC1=C2C3OC(=O)C(C)C3CCC2(C)C=CC1=O

The same reaction in each source database:
- MetaCyc: NAD(P)+ + 1,2-dihydrosantonin = NAD(P)H + alpha-santonin + H+

Names: alpha-santonin 1,2-reductase
EC numbers: 1.3.1.47 (alpha-santonin 1,2-reductase)
Source identifiers: MetaCyc ALPHA-SANTONIN-12-REDUCTASE-RXN
MetaNetX MNXR115696
